Pathway: coenzyme A biosynthesis
Organism: Staphylococcus saprophyticus subsp. saprophyticus (strain ATCC 15305 / DSM 20229 / NCIMB 8711 / NCTC 7292 / S-41)

Class: Cofactor biosynthesis

Sub-pathway: CoA from (R)-pantothenate
Step 1 of 5: Type II pantothenate kinase, gene coaW (SSP0755), UniProt Q49Z76, EC 2.7.1.33
  (R)-pantothenate + ATP = (R)-4'-phosphopantothenate + ADP + H(+) [RHEA:16373]
  Location: Cytoplasm
  Evidence for the pathway: by sequence model
Step 4 of 5: Phosphopantetheine adenylyltransferase, gene coaD (SSP1663), UniProt Q49WP9, EC 2.7.7.3
  (R)-4'-phosphopantetheine + ATP + H(+) = 3'-dephospho-CoA + diphosphate [RHEA:19801]
  Cofactors: Mg(2+)
  Location: Cytoplasm
  Evidence for the pathway: by sequence model
Step 5 of 5: Dephospho-CoA kinase, gene coaE (SSP1077), UniProt Q49YB9, EC 2.7.1.24
  3'-dephospho-CoA + ATP = ADP + CoA + H(+) [RHEA:18245]
  Location: Cytoplasm
  Function: Catalyzes the phosphorylation of the 3'-hydroxyl group of dephosphocoenzyme A to form coenzyme A.
  Evidence for the pathway: by sequence model
